Reaction: H2O + Phosphatidylglycerol <-> sn-Glycerol 3-phosphate + 1,2-Diacyl-sn-glycerol (SABIO-RK)